MNXR178098: ABC-8-RXN.cp

Reaction: H(+) [side 1] + ADP [side 1] + DIPEPTIDES [side 1] + phosphate [side 1] = ATP [side 1] + DIPEPTIDES [side 2] + H2O [side 1]
Mass and charge balanced. Transport between compartments.
EC numbers: 7.4.2.l

The same reaction in each source database:
- ModelSEED rxn27639 (ABC-8-RXN.cp): H2O [inside] + ATP [inside] + DIPEPTIDES [outside] = ADP [inside] + Phosphate [inside] + H+ [inside] + DIPEPTIDES [inside]
